Anaplerotic Reactions in Synechocystis sp. PCC 6803
Subsystem of iSynCJ816, a genome-scale metabolic model of Synechocystis sp. PCC 6803. It holds 2 reactions and 2 genes.
The model file names no subsystems; reactions are grouped by the subsystem or pathway that their identifiers have in BiGG, VMH, KEGG or MetaCyc, so a group may be only a fragment of its pathway.

1. Malic enzyme (NADP) (ME2), EC 1.1.1.40
   L-Malate + Nicotinamide adenine dinucleotide phosphate -> CO2 + Nicotinamide adenine dinucleotide phosphate - reduced + Pyruvate  (cytosol)
   Genes: SGL_RS02305

2. Inorganic diphosphatase (PPA), EC 3.6.1.1
   H2O + Diphosphate -> H+ + 2 Phosphate  (cytosol)
   Genes: SGL_RS11485

Genes: SGL_RS02305, SGL_RS11485